A biochemical reaction

[Equation]
Fructoselysine <=> Psicoselysine

[Compounds]
  Fructoselysine (C16488, C12H24N2O7)
  Psicoselysine (C21616, C12H24N2O7)

[Substrate-product pairs]
  Fructoselysine / Psicoselysine (RC00540)

The reaction described above: fructoselysine 3-epimerase
KEGG reaction R11720

[Enzymes]
  fructoselysine 3-epimerase (EC 5.1.3.41)

[Orthologs]
  fructoselysine 3-epimerase (frlC, K10709): E. coli frlC

[Cross-references]
  RHEA: 28393
